Organism: Homo sapiens
Source: Lambert2018, tfcat annot

Members (9):
- BHLHE40, BPTF, EN1, ETV4, FOSL1, GMEB1, HSF4, TBR1, TGFB1I1

Category: DNA Binding;DNA-Binding: sequence-specific;TF Binding: TF co-factor binding;TF Gene